Text mining of the figure suggests these Homo sapiens genes: CTTN, ACTA1, ACTA2, ACTG1, ACTB, ACTC1, ACTG2

Caption: The role of SRC kinase during megakaryopoiesis. During megakaryocyte (MK) maturation, MK migrate from the osteoblastic to the vascular niche by interacting with extracellular matrix (ECM) proteins. The mature MK use podosomes to migrate from the osteoblastic to the vascular niche and through the vascular wall, to extend proplatelets and finally release platelets into the blood circulation. Opposite to its role in platelets, the integrin αIIbβ3 outside-in signaling pathway is not active in maturating MK. SRC can activate the actin-binding protein cortactin (CTTN) during MK maturation.
Paper: The (Patho)Biology of SRC Kinase in Platelets and Megakaryocytes. Lore De Kock, et al. Medicina (Kaunas). 2020 Dec;56(12):633. PMC7759910, F3
Pathway figure: SRC kinase during megakaryopoiesis
